ModelSEED biochemistry: compounds

rosmarinic acid 3'-O-beta-glucoside (cpd24689): formula C24H25O13, charge -1, mass 522.0; SMILES O=C(/C=C/c1ccc(O)c(O)c1)O[C@H](Cc1ccc(O)c(O[C@H]2O[C@@H](CO)[C@H](O)[C@@H](O)[C@@H]2O)c1)C(=O)[O-]; InChIKey UJQFXBKHYJKNFT-CPLHYMNVSA-M; MetaCyc CPD-7018
alpha-aminooxy-beta-phenylpropionate (cpd24691): formula C9H10NO3, charge -1, mass 181.0; SMILES NO[C@@H](Cc1ccccc1)C(=O)[O-]; InChIKey BRKLOAHUJZWUQQ-QMMMGPOBSA-M; synonyms alpha-aminooxy-beta-phenylpropanoate; MetaCyc CPD-7021
R(-)-3,4-dihydroxyphenyllactate (cpd24692): formula C9H9O5, charge -1, mass 198.0; SMILES O=C([O-])[C@@H](O)Cc1ccc(O)c(O)c1; InChIKey PAFLSMZLRSPALU-QMMMGPOBSA-M; synonyms (2S)-3-(3,4-dihydroxyphenyl)-2-hydroxypropanoate; (S)-3,4-dihydroxyphenyllactate; (S)-3,4-dihydroxyphenyllactic acid; R(-)-3,4-dihydroxyphenyllactic acid; MetaCyc CPD-7022
3-hydroxypropyl methyl sulfide (cpd24696): formula C4H10OS, charge 0, mass 106.0; SMILES CSCCCO; InChIKey CZUGFKJYCPYHHV-UHFFFAOYSA-N; synonyms 3-methylmercapto-1-propanol; 3-methylsulfanyl-1-propanol; 3-methylthiopropanol; gamma-methylmercaptopropyl alcohol; methionol; methylmercaptopropanol; MetaCyc CPD-7037; reaction: NAD + 3-hydroxypropyl methyl sulfide <=> NADH + H+ + MTAL (rxn24405)
S2- (cpd24697): formula HS, charge -1, mass 34.0; SMILES [SH-]; InChIKey RWSOTUBLDIXVET-UHFFFAOYSA-M; synonyms H2S; HS anion; HS(-); HS-; Hydrogen sulfide; Hydrogen-sulfide; Hydrogensulfide; Sulfide; KEGG C00283; MetaCyc CPD-7046, CPD-846, HS; ChEBI 29919; BiGG h2s; obsolete
2,4-pyridinedicarboxylate (cpd24699): formula C7H3NO4, charge -2, mass 167.0; SMILES O=C([O-])c1ccnc(C(=O)[O-])c1; InChIKey MJIVRKPEXXHNJT-UHFFFAOYSA-L; MetaCyc CPD-7050
10-[3-(4-methylpiperazin-1-yl)propyl]-2-(trifluoromethyl)phenothiazine (cpd24700): formula C21H25F3N3S, charge 1, mass 407.0; SMILES CN1CC[NH+](CCCN2c3ccccc3Sc3ccc(C(F)(F)F)cc32)CC1; InChIKey ZEWQUBUPAILYHI-UHFFFAOYSA-O; synonyms TFP; Trifluoperazine; trifluoperazine; KEGG C07168; MetaCyc CPD-4506, CPD-7051; obsolete
2-(Hydroxypropyl)phenylarsinic acid (cpd24701): formula C9H12AsO3, charge -1, mass 244.0; SMILES CC(O)C[As](=O)([O-])c1ccccc1; InChIKey AAUAODOXPIIHAN-UHFFFAOYSA-M; synonyms 2-(hydroxypropyl)phenylarsinate; phenylarsine oxide; MetaCyc CPD-7058
naringin dihydrochalcone (cpd24704): formula C27H34O14, charge 0, mass 582.0; SMILES C[C@@H]1O[C@@H](O[C@@H]2[C@@H](Oc3cc(O)c(C(=O)CCc4ccc(O)cc4)c(O)c3)O[C@@H](CO)[C@H](O)[C@H]2O)[C@H](O)[C@H](O)[C@H]1O; InChIKey CWBZAESOUBENAP-IKACCGSXSA-N; MetaCyc CPD-7067
neohesperidin dihydrochalcone (cpd24705): formula C28H36O15, charge 0, mass 612.0; SMILES COc1ccc(CCC(=O)c2c(O)cc(O[C@@H]3O[C@H](CO[C@@H]4O[C@@H](C)[C@H](O)[C@@H](O)[C@H]4O)[C@@H](O)[C@H](O)[C@H]3O)cc2O)cc1O; InChIKey RLZYBHOBTOBLGG-PJOVQGMDSA-N; MetaCyc CPD-7069
KCN (cpd24707): formula CHKN, charge 1, mass 65.116; SMILES N#[CH]~[K+]; synonyms kalium cyanid; potassium cyanide; MetaCyc CPD-7082
phenylthiocarbamide (cpd24708): formula C7H8N2S, charge 0, mass 152.0; SMILES NC(=S)Nc1ccccc1; InChIKey FULZLIGZKMKICU-UHFFFAOYSA-N; synonyms 1-phenyl-2-thiourea; 1-phenylthiourea; 2-phenylthiourea (incorrect); N-phenylthiourea; alpha-phenylthiourea; monophenyl thiourea; phenyl-2-thiourea; phenylthiourea; MetaCyc CPD-7084
phytocassane A (cpd24709): formula C20H28O3, charge 0, mass 316.0; SMILES C=CC1=CC(=O)[C@@H]2C(CC[C@@H]3C(C)(C)C(=O)[C@H](O)C[C@@]23C)[C@@H]1C; InChIKey XVEOIKIXOSKAFL-HLVXAQHSSA-N; synonyms (2beta,14alpha)-2-hydroxy-14-methyl-13-vinylpodocarp-12-ene-3,11-dione; (3S,4aS,4bS,8R,8aS,10aR)-3-hydroxy-1,1,4a,8-tetramethyl-7-vinyl-1,3,4,4a,4b,8,8a,9,10,10a-decahydrophenanthrene-2,5-dione; 2beta-hydroxy-12,15-cassadiene-3,11-dione; MetaCyc CPD-7094
colupulone (cpd24714): formula C25H35O4, charge -1, mass 400.0; SMILES CC(C)=CCC1C(=O)[C-](C(=O)C(C)C)C(=O)C(CC=C(C)C)(CC=C(C)C)C1=O; InChIKey VYBMSUMVOSLTKH-UHFFFAOYSA-N; synonyms 5-hydroxy-4,4,6-tris(3-methylbut-2-en-1-yl)-2-(2-methylpropanoyl)-3-oxocyclohexa-1,5-dien-1-olate; MetaCyc CPD-7111; ChEBI 134349; reaction: DMAPP + deoxycohumulone => PPi + H+ + colupulone (rxn41812)
iso-cohumulone (cpd24715): formula C20H28O4, charge 0, mass 332.0; SMILES CC(C)=CCC(=O)[C@]1(O)C=C(C(=O)C(C)C)C(=O)C1CC=C(C)C; InChIKey PUGYKQZROLGNEF-FZCLLLDFSA-N; MetaCyc CPD-7115
2-cyclopenten-1-one (cpd24716): formula C21H29O5, charge -1, mass 362.0; SMILES CC(C)=CCC(=O)[C@]1(O)C([O-])=C(C(=O)CC(C)C)C(=O)C1CC=C(C)C; InChIKey QARXXMMQVDCYGZ-FXMQYSIJSA-M; synonyms iso-humulone; MetaCyc CPD-7116
xanthogalenol (cpd24717): formula C21H22O5, charge 0, mass 354.0; SMILES COc1cc(O)c(C(=O)/C=C/c2ccc(O)cc2)c(O)c1CC=C(C)C; InChIKey ALGFNVZQNNGHPA-YRNVUSSQSA-N; synonyms 3' prenyl-4' O-methylchalconaringenin(1-); 3-hydroxy-2-[(2E)-3-(4-hydroxyphenyl)prop-2-enoyl]-5-methoxy-6-(3-methylbut-2-en-1-yl)phenolate; MetaCyc CPD-7121; ChEBI 134308; reaction: S-Adenosyl-L-methionine + xanthogalenol <=> S-Adenosyl-homocysteine + H+ + 4'-O-methylxanthohumol (rxn53195)
3'-geranylchalconaringenin (cpd24719): formula C25H28O5, charge 0, mass 408.0; SMILES CC(C)=CCC/C(C)=C/Cc1c(O)cc(O)c(C(=O)/C=C/c2ccc(O)cc2)c1O; InChIKey GVXVZXDPRNGAOE-ZCFXJLACSA-N; MetaCyc CPD-7123
3',5'-diprenylchalconaringenin (cpd24720): formula C25H28O5, charge 0, mass 408.0; SMILES CC(C)=CCc1c(O)c(CC=C(C)C)c(O)c(C(=O)/C=C/c2ccc(O)cc2)c1O; InChIKey DOJVDXBXUHQIRO-NTEUORMPSA-N; MetaCyc CPD-7124
5'-prenylxanthohumol (cpd24721): formula C26H30O5, charge 0, mass 422.0; SMILES COc1c(CC=C(C)C)c(O)c(CC=C(C)C)c(O)c1C(=O)/C=C/c1ccc(O)cc1; InChIKey HOTYOZVURUOVTK-XNTDXEJSSA-N; MetaCyc CPD-7125
flavokawin (cpd24722): formula C17H16O5, charge 0, mass 300.0; SMILES COc1cc(O)c(C(=O)/C=C/c2ccc(O)cc2)c(OC)c1; InChIKey UXUFMIJZNYXWDX-VMPITWQZSA-N; MetaCyc CPD-7126
xanthohumol B (cpd24723): formula C21H22O6, charge 0, mass 370.0; SMILES COc1cc2c(c(O)c1C(=O)/C=C/c1ccc(O)cc1)CC(O)C(C)(C)O2; InChIKey GUQGMEWOCKDLDE-RMKNXTFCSA-N; MetaCyc CPD-7127
xanthohumol C (cpd24724): formula C21H20O5, charge 0, mass 352.0; SMILES COc1cc2c(c(O)c1C(=O)/C=C/c1ccc(O)cc1)C=CC(C)(C)O2; InChIKey CVMUWVCGBFJJFI-RMKNXTFCSA-N; MetaCyc CPD-7128
xanthohumol D (cpd24725): formula C21H22O6, charge 0, mass 370.0; SMILES C=C(C)C(O)Cc1c(O)cc(OC)c(C(=O)/C=C/c2ccc(O)cc2)c1O; InChIKey IIWLGOCXDBSFCM-RMKNXTFCSA-N; MetaCyc CPD-7129
xanthohumol E (cpd24726): formula C25H26O5, charge 0, mass 406.0; SMILES CC(C)=CCc1c(O)c2c(c(C(=O)/C=C/c3ccc(O)cc3)c1O)OC(C)(C)C=C2; InChIKey KRZGSPKDWYNTHE-XYOKQWHBSA-N; MetaCyc CPD-7130
alpha,beta-dihydroxanthohumol (cpd24727): formula C21H24O5, charge 0, mass 356.0; SMILES COc1cc(O)c(CC=C(C)C)c(O)c1C(=O)CCc1ccc(O)cc1; InChIKey SVTCZHIDEDUTBH-UHFFFAOYSA-N; MetaCyc CPD-7131
iso-dehydrocycloxanthohumol hydrate (cpd24728): formula C21H22O6, charge 0, mass 370.0; SMILES COc1cc2c(c(O)c1C(=O)/C=C/c1ccc(O)cc1)C(O)CC(C)(C)O2; InChIKey JMHUVLCRYBTWKZ-RMKNXTFCSA-N; MetaCyc CPD-7132
isoxanthohumol (cpd24729): formula C21H22O5, charge 0, mass 354.0; SMILES COc1cc(O)c(CC=C(C)C)c2c1C(=O)CC(c1ccc(O)cc1)O2; InChIKey YKGCBLWILMDSAV-UHFFFAOYSA-N; MetaCyc CPD-7134
6-isobutyl-4-hydroxy-2-pyrone (cpd24733): formula C9H12O3, charge 0, mass 168.0; SMILES CC(C)Cc1cc(=O)cc(O)o1; InChIKey GWXHPVQTZATVGU-UHFFFAOYSA-N; MetaCyc CPD-7146; reaction: 2 H+ + 2 Malonyl-CoA + Isovaleryl-CoA <=> 3 CoA + 2 CO2 + 6-isobutyl-4-hydroxy-2-pyrone (rxn24464)
6-(4-methyl-2-oxopentyl)-4-hydroxy-2-pyrone (cpd24734): formula C11H14O4, charge 0, mass 210.0; SMILES CC(C)CC(=O)Cc1cc(=O)cc(O)o1; InChIKey KOCXQANFUCUEHC-UHFFFAOYSA-N; MetaCyc CPD-7147; reaction: 3 H+ + 3 Malonyl-CoA + Isovaleryl-CoA <=> 4 CoA + 3 CO2 + 6-(4-methyl-2-oxopentyl)-4-hydroxy-2-pyrone (rxn24465)
pelargonidin-3,5-diglucoside-5-O-caffeoylglucoside (cpd24735): formula C36H36O18, charge 0, mass 756.0; SMILES O=C1C=CC(=C2Oc3cc(O)cc(O[C@@H]4O[C@H](C[O+]=C([O-])C=Cc5ccc(O)c(O)c5)[C@@H](O)[C@H](O)[C@H]4O)c3C=C2O[C@@H]2O[C@H](CO)[C@@H](O)[C@H](O)[C@H]2O)C=C1; InChIKey XVAALFVCJHPAIQ-AQAMAIGXSA-N; MetaCyc CPD-7150; reaction: Caffeoyl-CoA + pelargonidin-3,5-diglucoside <=> CoA + pelargonidin-3,5-diglucoside-5-O-caffeoylglucoside (rxn24475)
pelargonidin-3,5-diglucoside-5-O-p-coumaroylglucoside (cpd24736): formula C36H36O17, charge 0, mass 740.0; SMILES O=C1C=CC(=C2Oc3cc(O)cc(O[C@@H]4O[C@H](C[O+]=C([O-])C=Cc5ccc(O)cc5)[C@@H](O)[C@H](O)[C@H]4O)c3C=C2O[C@@H]2O[C@H](CO)[C@@H](O)[C@H](O)[C@H]2O)C=C1; InChIKey GBDTYZCMNRLPES-AQAMAIGXSA-N; synonyms pelargonidin-3,5-diglucoside-5-O-4-coumaroylglucoside; MetaCyc CPD-7151; reaction: 4-Coumaroyl-CoA + pelargonidin-3,5-diglucoside <=> CoA + pelargonidin-3,5-diglucoside-5-O-p-coumaroylglucoside (rxn24476)
3-hydroxy-9-apo-delta-caroten-9-one (cpd24750): formula C13H20O2, charge 0, mass 208.0; SMILES CC(=O)/C=C/C1C(C)=C[C@@H](O)CC1(C)C; InChIKey FDSNVAKZRJLMJN-VIEBRROSSA-N; MetaCyc CPD-7199; reaction: 2 O2 + Lutein => 3-hydroxy-9-apo-delta-caroten-9-one + 3-hydroxy-9-apo-beta-caroten-9-one + 4,9-dimethyldodeca-2,4,6,8,10-pentaene-1,12-dial (rxn24497)
N-acetylphospho-phosphonoacetyl-L-ornithine (cpd24756): formula C9H15N2O7P, charge -2, mass 296.0; SMILES CC(=O)N[C@@H](CCCNC(=O)CP(=O)([O-])O)C(=O)[O-]; InChIKey KUGZSRGMHASJIM-ZETCQYMHSA-L; synonyms PALAO; MetaCyc CPD-7225
2,4,6-tricarboxylic-pyrrolo[2,3-5,6]quinoline 8,9-quinone (cpd24759): formula C14H5N2O8, charge -3, mass 332.0; SMILES O=C([O-])c1cc2c([O-])c(O)c3[nH+]c(C(=O)[O-])cc(C(=O)[O-])c3c2[nH]1; InChIKey QZMUBZJJJKIXKV-UHFFFAOYSA-K; synonyms 2,7,9-tricarboxy-1H-pyrrolo(2,3-f)quinoline-4,5-dione; 4,5-dihydro-4,5-dioxo-1H-pyrrolo[2,3-5,6]quinoline-2,7,9-tricarboxylic acid; 4,5-dioxo-3alpha,4,5,6,7,8,9,9beta-octahydro-1H pyrrolo[2,3-f]quinoline-2,7,9-tricarboxylate; 4,5-dioxo-4,5-dihydro-1H-pyrrolo[2,3-f]quinoline-2,7,9-tricarboxylate; coenzyme PQQ; methoxatin; MetaCyc CPD-7245; reaction: 3 O2 + H+ + 6-(2-Amino-2-carboxyethyl)-7,8-dioxo-1,2,3,4,7,8-hexahydroquinoline- 2,4-dicarboxylate => 2 H2O + 2 H2O2 + 2,4,6-tricarboxylic-pyrrolo[2,3-5,6]quinoline 8,9-quinone (rxn17225)
beta-D-xylopyranosyl-(1->4)-beta-D-xylopyranosyl-(1->4)-beta-D-xylopyranose-oligosaccharide (cpd24764): formula C15H25O13R, charge 0; SMILES *O[C@@H]1CO[C@@H](O[C@@H]2CO[C@@H](O[C@@H]3CO[C@@H](O)[C@H](O)[C@H]3O)[C@H](O)[C@H]2O)[C@H](O)[C@H]1O; synonyms oligosaccharide with beta-D-xylopyranosyl-(1->4)-beta-D-xylopyranosyl-(1->4)-beta-D-xylopyranose at the reducing end; MetaCyc CPD-7266; reaction: H2O + beta-D-xylopyranosyl-(1->4)-beta-D-xylopyranosyl-(1->4)-beta-D-xylopyranose-oligosaccharide <=> beta-D-Xylose + beta-D-xylopyranosyl-(1->4)-beta-D-xylopyranose-oligosaccharide (rxn17934)
beta-D-xylopyranosyl-(1->4)-beta-D-xylopyranose-oligosaccharide (cpd24765): formula C10H17O9R, charge 0; SMILES *O[C@@H]1CO[C@@H](O[C@@H]2CO[C@H](O)[C@H](O)[C@H]2O)[C@H](O)[C@H]1O; synonyms oligosaccharide with beta-D-xylopyranosyl-(1->4)-alpha-D-xylopyranose at the reducing end; MetaCyc CPD-7267; reaction: H2O + beta-D-xylopyranosyl-(1->4)-beta-D-xylopyranosyl-(1->4)-beta-D-xylopyranose-oligosaccharide <=> beta-D-Xylose + beta-D-xylopyranosyl-(1->4)-beta-D-xylopyranose-oligosaccharide (rxn17934)
1-phospho-5-S-methylthio-alpha-D-deoxyribofuranoside (cpd24767): formula C6H11O6PS, charge -2, mass 244.0; SMILES CSC[C@H]1O[C@@H](OP(=O)([O-])[O-])C[C@@H]1O; InChIKey RYLZAJAHDRUQIT-JKUQZMGJSA-L; synonyms 1-phospho-5-S-methylthiodeoxyribose; 1-phosphomethylthiodeoxyribose; 5-(methylsulfanyl)deoxyribose 1-phosphate; 5-methylthio-D-deoxyribose 1-phosphate; 5-methylthio-D-deoxyribose-1-phosphate; 5-methylthiodeoxyribose 1-phosphate; 5-methylthiodeoxyribose-1-phosphate; S-methyl-5-thio-D-deoxyribose 1-phosphate; MetaCyc CPD-7298
N-(4-nitrophenyl)validamine (cpd24768): formula C13H18N2O6, charge 0, mass 298.0; SMILES O=[N+]([O-])c1ccc(NC2C[C@H](CO)C(O)[C@H](O)C2O)cc1; InChIKey JXUGHMBEWUEHHW-YZJOIWJPSA-N; MetaCyc CPD-7300
1D-1-amino-1,5,6-trideoxy-5-(hydroxymethyl)-chiro-inositol (cpd24769): formula C7H16NO4, charge 1, mass 177.0; SMILES [NH3+][C@H]1C[C@H](CO)[C@@H](O)[C@H](O)[C@H]1O; InChIKey GSQYAWMREAXBHF-UOYQFSTFSA-O; synonyms (1R,2S,3S,4S,6R)-4-amino-6-(hydroxymethyl)cyclohexane-1,2,3-triol; validamine; MetaCyc CPD-7301